# Guanine nucleotide-binding protein G(s) subunit alpha isoforms short (gene GNAS, UniProt P63092, HMDBP01781, locus 20q13.3); also called Adenylate cyclase-stimulating G alpha protein

Organism: Homo sapiens
Type: enzyme
EC: 3.6.5.-
General function: Involved in signal transducer activity
Specific function: Guanine nucleotide-binding proteins (G proteins) are involved as modulators or transducers in various transmembrane signaling systems. The G(s) protein is involved in hormonal regulation of adenylate cyclase:it activates the cyclase in response to beta-adrenergic stimuli
Domains: G-alpha (PF00503)

## Associated metabolites
Guanosine triphosphate; Guanine; Guanosine diphosphate; Guanosine monophosphate

## Pathways
Corticotropin Activation of Cortisol Production (SMP00310); Dopamine Activation of Neurological Reward System (SMP00308); Excitatory Neural Signalling Through 5-HTR 4 and Serotonin (SMP00309); Excitatory Neural Signalling Through 5-HTR 6 and Serotonin (SMP00312); Excitatory Neural Signalling Through 5-HTR 7 and Serotonin (SMP00311); Intracellular Signalling Through Adenosine Receptor A2a and Adenosine (SMP00320); Intracellular Signalling Through Adenosine Receptor A2b and Adenosine (SMP00321); Intracellular Signalling Through FSH Receptor and Follicle Stimulating Hormone (SMP00333); Intracellular Signalling Through Histamine H2 Receptor and Histamine (SMP00335); Intracellular Signalling Through LHCGR Receptor and Luteinizing Hormone/Choriogonadotropin (SMP00338); Intracellular Signalling Through PGD2 receptor and Prostaglandin D2 (SMP00343); Intracellular Signalling Through Prostacyclin Receptor and Prostacyclin (SMP00354); Vasopressin Regulation of Water Homeostasis (SMP00322)

## Gene Ontology
Function: gtp binding; binding; guanyl ribonucleotide binding; guanyl nucleotide binding; purine nucleotide binding; molecular transducer activity; signal transducer activity; nucleotide binding
Process: regulation of biological process; biological regulation; regulation of cellular process; signal transduction; g-protein coupled receptor protein signaling pathway; cell surface receptor linked signaling pathway; signaling pathway; signaling

## References
PMID 15489334, PMID 11780052, PMID 15242332, PMID 18781797, PMID 3093273, PMID 3131741, PMID 3127824, PMID 3024154, PMID 8388883, PMID 1594625, PMID 1944469, PMID 2549426, PMID 7523385, PMID 8072545, PMID 7751320, PMID 7737262, PMID 8766942, PMID 8702665, PMID 9267696, PMID 9328353, PMID 9159128, PMID 9727013, PMID 10571700, PMID 10200251, PMID 11067869, PMID 11294659, PMID 11029463, PMID 11450852, PMID 11600516, PMID 11788646, PMID 11926205, PMID 12858292, PMID 12624854, PMID 12656668, PMID 12727968, PMID 14561710, PMID 14723729, PMID 15800843, PMID 15817905, PMID 15592469